Regulon: CggR regulon
Organism: Bacillus clausii KSM-K16
Source: RegPrecise 3
Regulator type: Transcription factor
Regulation mode: repressor
Size: 6 genes in 1 operons
Method: comparative genomics reconstruction; positions are relative to the first gene's start codon
Biological process: Glycolysis
Effector: Fructose-1,6-diphosphate
Regulator family: SorC
Regulator locus tag: ABC3022
Regulog: CggR - Bacillales

Regulated operons:
- cggR-gapA-pgk-tpiA-pgm-eno. Site: CGGGACATAATATGTCTGCGAGGGACGTTATATGTCC at -59 (score 7.1). Genes: cggR (ABC3022): Transcriptional regulator of central glycolytic gene, SorC family; gapA (ABC3021): NAD-dependent glyceraldehyde-3-phosphate dehydrogenase (EC 1.2.1.12); pgk (ABC3020): Phosphoglycerate kinase (EC 2.7.2.3); tpiA (ABC3019): Triosephosphate isomerase (EC 5.3.1.1); pgm (ABC3018): 2,3-bisphosphoglycerate-independent phosphoglycerate mutase (EC 5.4.2.1); eno (ABC3017): Enolase (EC 4.2.1.11).
